Text mining of the figure suggests these Homo sapiens genes: KDM6A, SOX4, SNAI1, ZEB1, CD44, CD24

Caption: Pathways in immune cells that short-chain fatty acids generated by GM triggers. The interaction of short-chain fatty acids such as propionate, butyrate, and acetate with the host microbiome significantly affects intestinal immune responses. This interaction promotes the development of regulatory T cells (Tregs), enhances the activity of dendritic cells (DCs) and macrophages, stimulates the production of anti-inflammatory cytokines, and supports the proliferation of plasma B cells and antibody generation. These processes occur through the inhibition of histone deacetylase (HDAC) and the activation of GPR109A and GPR43, resulting in anti-inflammatory outcomes and improved tolerance to microbial threats. This figure was generated using BioRender software version 04
Paper: Microbial Metabolite Effects on Vasculogenic Mimicry in Metastatic Cancers. Mohammad Kamalabadi Farahani, et al. Cells. 2025 Jun;14(11). PMC12153797, F4
Pathway figure: Pathways in immune cells that short-chain fatty acids generated by GM triggers
